Organism: Bordetella petrii (strain ATCC BAA-461 / DSM 12804 / CCUG 43448 / CIP 107267 / Se-1111R)

Sub-pathway: L-kynurenine from L-tryptophan
Step 2 of 2: Kynurenine formamidase, gene kynB (Bpet3150), UniProt A9IU29, EC 3.5.1.9
  N-formyl-L-kynurenine + H2O = L-kynurenine + formate + H(+) [RHEA:13009]
  Cofactors: Zn(2+)
  Function: Catalyzes the hydrolysis of N-formyl-L-kynurenine to L-kynurenine, the second step in the kynurenine pathway of tryptophan degradation.
  Evidence for the pathway: by sequence model

Pathway: L-tryptophan degradation via kynurenine pathway (amino-acid degradation) in Bordetella petrii (strain ATCC BAA-461 / DSM 12804 / CCUG 43448 / CIP 107267 / Se-1111R).
